Flurandrenolone
Homo sapiens, Comparative Toxicogenomics Database, MeSH D005478

Interactions in context:
- Flurandrenolone inhibits the reaction [SLC22A2 protein results in increased uptake of 4-(4-dimethylaminostyryl)-1-methylpyridinium] (PMID 21599003)
